MNXR203751: reaction in the MetaNetX namespace

Reaction: H(+) + 6-carboxy-5,6,7,8-tetrahydropterin + acetaldehyde = 6-pyruvoyl-5,6,7,8-tetrahydropterin + H2O
Mass and charge balanced.

The same reaction in each source database:
- Rhea 83627: 6-pyruvoyl-5,6,7,8-tetrahydropterin + H2O = 6-carboxy-5,6,7,8-tetrahydropterin + acetaldehyde + H(+)
